Epidermal growth factor signaling via Ras controls the Smad transcriptional co-repressor TGIF
Epidermal growth factor signaling via Ras controls the Smad transcriptional co-repressor TGIF. Roger S. Lo, et al. EMBO J. 2001 Jan 15;20(1-2):128-136. PMC140192, F7

Fig. 7. A partial depiction of the TGF-β and EGF pathways and their cross-talk mechanisms impacting on Smad activities. Activation of the Ras/MAP kinase pathway leads to phosphorylation-induced stabilization of the TGIF protein. Altering the TGIF levels can modulate the TGF-β-induced antiproliferative p15Ink4b gene response and sensitivity of the cell to growth inhibition by TGF-β. These findings thus suggest a novel link for cross-talk between the Ras/MAP kinase and TGF-β pathways at the transcriptional level. TGIF recruitment into Smad complexes decreases transcriptional activation responses and may also act as a mediator of the negative effects of the Smad pathway on gene expression. Arrows denote upregulation; tee bars, downregulation.

Automatic matches of the figure's words to Homo sapiens gene names (unchecked): NODAL, EGFR, SMAD4, SMAD2
